Reaction: S-adenosyl-L-methionine:arsenous acid As-methyltransferase
KEGG reaction R12919

## Equation
3 S-Adenosyl-L-methionine + Arsenic triglutathione + 3 Thioredoxin <=> 3 S-Adenosyl-L-homocysteine + Trimethylarsane + 3 Glutathione + 3 Thioredoxin disulfide

## Compounds
  S-Adenosyl-L-methionine (C00019, C15H22N6O5S)
  S-Adenosyl-L-homocysteine (C00021, C14H20N6O5S)
  Glutathione (C00051, C10H17N3O6S)
  Thioredoxin (C00342, C10H14N4O4S2R4)
  Thioredoxin disulfide (C00343, C10H12N4O4S2R4)
  Trimethylarsane (C22417, C3H9As)
  Arsenic triglutathione (C22431, C30H48AsN9O18S3)

## Enzymes
  arsenite methyltransferase (EC 2.1.1.137)
